brandioside
Rattus norvegicus, Comparative Toxicogenomics Database, MeSH C070029

Effects on cell and tissue processes:
- brandioside results in increased negative regulation of cell population proliferation, in Aorta, Myocytes, Smooth Muscle, Cell Line (PMID 11509971)
